Vsx1 (MGI:MGI:1890816)
Organism: Mus musculus
Type: Gene Ontology causal activity model

Annotated activities:
- Vsx1 acts causally upstream of or within neuron development (occurs in retina inner plexiform layer; results in development of retinal bipolar neuron) [mutant phenotype: PMID 14745032]
- Vsx1 acts causally upstream of or within retinal bipolar neuron differentiation (occurs in retina inner plexiform layer; results in acquisition of features of retinal bipolar neuron) [mutant phenotype: PMID 15043821]
- Vsx1 acts causally upstream of or within retinal bipolar neuron differentiation (occurs in retina; results in acquisition of features of OFF-bipolar cell) [genetic interaction: PMID 18322081]
- Vsx1 acts causally upstream of or within neuron maturation (occurs in retina; results in maturation of OFF-bipolar cell) [genetic interaction: PMID 18322081]
- Vsx1 acts causally upstream of or within visual perception [mutant phenotype: PMID 15043821]
Other statements:
- Vsx1 (located in nucleus) [direct assay: PMID 11731243]